EC 3.5.1.98: histone deacetylase (BRENDA) (part 3 of 9)
Reaction: hydrolysis of an N6-acetyl-lysine residue of a histone to yield a deacetylated histone

Chen, P.C.; Patil, V.; Guerrant, W.; Green, P.; Oyelere, A.K. Synthesis and structure-activity relationship of histone deacetylase (HDAC) inhibitors with triazole-linked cap group (2008), Bioorg. Med. Chem., 16, 4839-4853.
Organisms: Homo sapiens
Inhibitors (-): 5-(4-benzyl-1H-1,2,3-triazol-1-yl)-N-hydroxypentanamide; 6-[4-(2,6-dimethoxyphenyl)-1H-1,2,3-triazol-1-yl]-N-hydroxyhexanamide; 6-[4-(biphenyl-2-yl)-1H-1,2,3-triazol-1-yl]-N-hydroxyhexanamide; 6-[4-(biphenyl-3-yl)-1H-1,2,3-triazol-1-yl]-N-hydroxyhexanamide; 6-[4-(biphenyl-4-yl)-1H-1,2,3-triazol-1-yl]-N-hydroxyhexanamide; 6-{4-[4-(dimethylamino)phenyl]-1H-1,2,3-triazol-1-yl}-N-hydroxyhexanamide; 7-[4-(biphenyl-3-yl)-1H-1,2,3-triazol-1-yl]-N-hydroxyheptanamide; 7-{4-[4-(dimethylamino)phenyl]-1H-1,2,3-triazol-1-yl}-N-hydroxyheptanamide; LAQ-824; MS-275; N-hydroxy-5-(4-phenyl-1H-1,2,3-triazol-1-yl)pentanamide; N-hydroxy-6-(4-phenyl-1H-1,2,3-triazol-1-yl)hexanamide; N-hydroxy-6-[4-(2-methoxyphenyl)-1H-1,2,3-triazol-1-yl]hexanamide; N-hydroxy-6-[4-(3-methoxyphenyl)-1H-1,2,3-triazol-1-yl]hexanamide; N-hydroxy-6-[4-(3-methylphenyl)-1H-1,2,3-triazol-1-yl]hexanamide; N-hydroxy-6-[4-(4-methoxyphenyl)-1H-1,2,3-triazol-1-yl]hexanamide; N-hydroxy-6-[4-(4-methylphenyl)-1H-1,2,3-triazol-1-yl]hexanamide; N-hydroxy-6-[4-(6-methoxynaphthalen-2-yl)-1H-1,2,3-triazol-1-yl]hexanamide; N-hydroxy-6-[4-(pyridin-2-yl)-1H-1,2,3-triazol-1-yl]hexanamide; N-hydroxy-6-[4-(pyridin-3-yl)-1H-1,2,3-triazol-1-yl]hexanamide; N-hydroxy-6-[4-(pyridin-4-yl)-1H-1,2,3-triazol-1-yl]hexanamide; N-hydroxy-6-[4-(quinolin-2-yl)-1H-1,2,3-triazol-1-yl]hexanamide; N-hydroxy-6-[4-(quinolin-7-yl)-1H-1,2,3-triazol-1-yl]hexanamide; N-hydroxy-6-[4-(thiophen-2-yl)-1H-1,2,3-triazol-1-yl]hexanamide; N-hydroxy-6-{4-[4-(pyridin-4-yl)phenyl]-1H-1,2,3-triazol-1-yl}hexanamide; N-hydroxy-7-(4-phenyl-1H-1,2,3-triazol-1-yl)heptanamide; N-hydroxy-7-[4-(6-methoxynaphthalen-2-yl)-1H-1,2,3-triazol-1-yl]heptanamide; N-hydroxy-7-[4-(pyridin-2-yl)-1H-1,2,3-triazol-1-yl]heptanamide; N-hydroxy-7-{4-[4-(pyridin-4-yl)phenyl]-1H-1,2,3-triazol-1-yl}heptanamide; sodium butyrate; suberoylanilide hydroxamic acid; trichostatin A
IC50: 0.0000018 mM for N-hydroxy-6-[4-(6-methoxynaphthalen-2-yl)-1H-1,2,3-triazol-1-yl]hexanamide; 0.0000019 mM for 6-[4-(biphenyl-3-yl)-1H-1,2,3-triazol-1-yl]-N-hydroxyhexanamide; 0.0000021 mM for N-hydroxy-6-[4-(4-methoxyphenyl)-1H-1,2,3-triazol-1-yl]hexanamide; 0.0000021 mM for N-hydroxy-6-[4-(quinolin-2-yl)-1H-1,2,3-triazol-1-yl]hexanamide; 0.0000023 mM for N-hydroxy-6-{4-[4-(pyridin-4-yl)phenyl]-1H-1,2,3-triazol-1-yl}hexanamide; 0.0000043 mM for 6-{4-[4-(dimethylamino)phenyl]-1H-1,2,3-triazol-1-yl}-N-hydroxyhexanamide; 0.000005 mM for trichostatin A; 0.0000054 mM for 7-[4-(biphenyl-3-yl)-1H-1,2,3-triazol-1-yl]-N-hydroxyheptanamide; 0.0000096 mM for N-hydroxy-7-(4-phenyl-1H-1,2,3-triazol-1-yl)heptanamide; 0.0000139 mM for N-hydroxy-6-[4-(3-methoxyphenyl)-1H-1,2,3-triazol-1-yl]hexanamide; 0.0000142 mM for N-hydroxy-6-(4-phenyl-1H-1,2,3-triazol-1-yl)hexanamide; 0.0000153 mM for N-hydroxy-7-[4-(6-methoxynaphthalen-2-yl)-1H-1,2,3-triazol-1-yl]heptanamide; 0.0000166 mM for N-hydroxy-7-{4-[4-(pyridin-4-yl)phenyl]-1H-1,2,3-triazol-1-yl}heptanamide; 0.0000174 mM for N-hydroxy-6-[4-(3-methylphenyl)-1H-1,2,3-triazol-1-yl]hexanamide; 0.0000239 mM for N-hydroxy-7-[4-(pyridin-2-yl)-1H-1,2,3-triazol-1-yl]heptanamide; 0.0000317 mM for N-hydroxy-6-[4-(thiophen-2-yl)-1H-1,2,3-triazol-1-yl]hexanamide; 0.0000319 mM for N-hydroxy-6-[4-(3-methylphenyl)-1H-1,2,3-triazol-1-yl]hexanamide; 0.0000434 mM for N-hydroxy-6-[4-(4-methylphenyl)-1H-1,2,3-triazol-1-yl]hexanamide; 0.0000524 mM for 6-[4-(biphenyl-4-yl)-1H-1,2,3-triazol-1-yl]-N-hydroxyhexanamide; 0.000065 mM for suberoylanilide hydroxamic acid; 0.0000676 mM for N-hydroxy-6-[4-(pyridin-2-yl)-1H-1,2,3-triazol-1-yl]hexanamide; 0.000076 mM for N-hydroxy-6-[4-(2-methoxyphenyl)-1H-1,2,3-triazol-1-yl]hexanamide; 0.0001061 mM for 7-{4-[4-(dimethylamino)phenyl]-1H-1,2,3-triazol-1-yl}-N-hydroxyheptanamide; 0.00011 mM for N-hydroxy-5-(4-phenyl-1H-1,2,3-triazol-1-yl)pentanamide; 0.0001125 mM for N-hydroxy-6-[4-(pyridin-4-yl)-1H-1,2,3-triazol-1-yl]hexanamide; 0.0001515 mM for N-hydroxy-6-[4-(quinolin-7-yl)-1H-1,2,3-triazol-1-yl]hexanamide; 0.0001626 mM for 6-[4-(biphenyl-2-yl)-1H-1,2,3-triazol-1-yl]-N-hydroxyhexanamide; 0.0002872 mM for N-hydroxy-6-[4-(pyridin-3-yl)-1H-1,2,3-triazol-1-yl]hexanamide; 0.0003159 mM for 6-[4-(2,6-dimethoxyphenyl)-1H-1,2,3-triazol-1-yl]-N-hydroxyhexanamide
Source tissue: DU-145 cell; HeLa cell
Temperature optimum: 22 °C (activity assay at room temperature)
Application: medicine (HDAC inhibition is a clinically validated therapeutic strategy for cancer treatment)
Names used: HDAC; histone deacetylase

Balasubramanian, S.; Verner, E.; Buggy, J.J. Isoform-specific histone deacetylase inhibitors: The next step? (2009), Cancer Lett., 280, 211-221.
Organisms: Homo sapiens
Metals and ions: Zn2+
Inhibitors (-): (2E)-N-hydroxy-3-naphthalen-1-ylprop-2-enamide (HDAC8-selective inhibitor); 2,2,2-trifluoro-1-[5-(3-methyl-1,2,4-oxadiazol-5-yl)thiophen-2-yl]ethanone (HDAC4-selective inhibitor); Butyrate (class I-selective HDAC inhibitor); ITF-2357 (broad-spectrum or pan-HDAC inhibitor); JNJ-26481585 (broad-spectrum or pan-HDAC inhibitor); LBH-589 (panobinostat, broad-spectrum or pan-HDAC inhibitor); MGCD-0103 (mocetinostat dihydrobromide, class I-selective HDAC inhibitor); MS-275 (SNDX-275, entinostat, class I-selective HDAC inhibitor); N-hydroxy-1-methyl-indole-6-carboxamide (HDAC8-selective inhibitor); N-hydroxynaphthalene-1-carboxamide (HDAC8-selective inhibitor); PCI-24781 (broad-spectrum or pan-HDAC inhibitor); PCI-34051 (HDAC8-selective inhibitor); PXD-101 (belinostat, broad-spectrum or pan-HDAC inhibitor); romidepsin (FK-228, FR901228, depsipeptide, class I-selective HDAC inhibitor); suberoylanilide hydroxamic acid (SAHA, vorinostat, zolinza, broad-spectrum or pan-HDAC inhibitor); tubacin (HDAC6-selective inhibitor); Valproate (class I-selective HDAC inhibitor)
Ki: 0.000015 mM for PCI-34051 (HDAC8 inhibition); 0.0007 mM for (2E)-N-hydroxy-3-naphthalen-1-ylprop-2-enamide (HDAC8 inhibition); 0.0013 mM for N-hydroxy-1-methyl-indole-6-carboxamide (HDAC8 inhibition); 0.0085 mM for N-hydroxy-1-methyl-indole-6-carboxamide (HDAC1 inhibition); 0.014 mM for N-hydroxynaphthalene-1-carboxamide (HDAC8 inhibition)
Application: medicine (HDAC inhibitors have attracted a great deal of interest as drug targets in recent years)
Names used: HDAC; histone deacetylase

Jung, J.C.; Moon, H.I.; Oh, S. Synthesis, structural characterization and biological evaluation of N-protected cyclopropylethylcarbamates as potential histone deacetylase inhibitor (2008), Chem. Biol. Drug Des., 72, 592-595.
Organisms: Homo sapiens
Inhibitors (-): (3S)-3-{[(3S)-3-{[(benzyloxy)carbonyl]amino}-3-cyclopropylpropanoyl]amino}-2-oxo-5-phenylpentyl acetate; apicidin (natural inhibitor); FK-228 (natural inhibitor); suberoylanilide hydroxamic acid (SAHA, synthetic inhibitor); trapoxin B (natural inhibitor); trichostatin A (natural inhibitor)
Source tissue: K-562 cell
Temperature optimum: 37 °C (activity assay)
Purification: using a mono Q HR5-5 column
Application: medicine (HDAC inhibitors have attracted a great deal of interest as drug targets)
Names used: HDAC; histone deacetylase

Kee, H.J.; Eom, G.H.; Joung, H.; Shin, S.; Kim, J.R.; Cho, Y.K.; Choe, N.; Sim, B.W.; Jo, D.; Jeong, M.H.; Kim, K.K.; Seo, J.S.; Kook, H. Activation of histone deacetylase 2 by inducible heat shock protein 70 in cardiac hypertrophy (2008), Circ. Res., 103, 1259-1269.
Organisms: Mus musculus
Protein: Hdac2 (P70288)
Activators (+): heat shock protein 70 (Hsp70)
Source tissue: cardiomyocyte; heart
Application: medicine (it is proposed that induction of Hsp70 and subsequent activation of HDAC2 are important triggering signals of cardiac hypertrophy)
Names used: HDAC2; histone deacetylase 2

Farooq, M.; Sulochana, K.N.; Pan, X.; To, J.; Sheng, D.; Gong, Z.; Ge, R. Histone deacetylase 3 (hdac3) is specifically required for liver development in zebrafish (2008), Dev. Biol., 317, 336-353.
Organisms: Danio rerio
Protein: hdac3 (Q803C3)
Inhibitors (-): trichostatin A; Valproic acid
Source tissue: embryo; liver; pancreas
Temperature optimum: 37 °C (activity assay)
Cloning: full lengtht cDNAs for hdac1 and hdac3 are cloned into the pGEM-T easy vector and confirmed by sequencing, for functional analysis the genes are subcloned into the vector pCS2
Names used: HDAC3; histone deacetylase 3

Knutson, S.K.; Chyla, B.J.; Amann, J.M.; Bhaskara, S.; Huppert, S.S.; Hiebert, S.W. Liver-specific deletion of histone deacetylase 3 disrupts metabolic transcriptional networks (2008), EMBO J., 27, 1017-1028.
Organisms: Mus musculus
Protein: Hdac3 (O88895)
Localisation: nucleus
Source tissue: liver
Names used: HDAC3; histone deacetylase 3

Nian, H.; Delage, B.; Ho, E.; Dashwood, R.H. Modulation of histone deacetylase activity by dietary isothiocyanates and allyl sulfides: studies with sulforaphane and garlic organosulfur compounds (2009), Environ. Mol. Mutagen., 50, 213-221.
Organisms: Homo sapiens
Protein: HDAC8 (Q9BY41)
Metals and ions: Zn2+
Inhibitors (-): allyl mercaptan (garlic organosulfur compounds can be metabolized to allyl mercaptan); Butyrate; Isothiocyanate (found in cruciferous vegetables); phenylbutyrate (Buphenyl); suberoylanilide hydroxamic acid (SAHA); sulforaphane (SFN, found in broccoli sprouts); trichostatin A (TSA); Valproic acid (Depakene, Convulex)
Ki: 0.024 mM for allyl mercaptan (human HDAC8); 0.046 mM for Butyrate
Source tissue: BPH-1 cell; breast cancer cell line; colonic cancer cell line; HeLa cell; LNCaP cell; PC-3 cell
Application: medicine (HDAC inhibitors in food may help reverse aberrant patterns of histone changes in cancer cells)
Names used: HDAC; histone deacetylase

Liu, H.; Hu, Q.; Dercole, A.J.; Ye, P. Histone deacetylase 11 regulates oligodendrocyte-specific gene expression and cell development in OL-1 oligodendroglia cells (2009), Glia, 57, 1-12.
Organisms: Rattus norvegicus
Protein: Hdac11 (B2GUW3) (Wistar rat)
Natural substrates and products: acetylation of histone core proteins is regulated by HDAC, H3K9-K14 deacetylation is mediated, at least in part, by HDAC 11
Inhibitors (-): siRNA; trichostatin A
Source tissue: oligodendrocyte; oligodendroglia (OL-1 cell)
Names used: HDAC 11; histone deacetylase 11

Xiong, S.D.; Yu, K.; Liu, X.H.; Yin, L.H.; Kirschenbaum, A.; Yao, S.; Narla, G.; Difeo, A.; Wu, J.B.; Yuan, Y.; Ho, S.M.; Lam, Y.W.; Levine, A.C. Ribosome-inactivating proteins isolated from dietary bitter melon induce apoptosis and inhibit histone deacetylase-1 selectively in premalignant and malignant prostate cancer cells (2009), Int. J. Cancer, 125, 774-782.
Organisms: Homo sapiens
Protein: HDAC1 (Q13547)
Natural substrates and products: histone deacetylases catalyze the removal of acetyl groups from histones, leading to chromatin condensation and transcriptional repression
Inhibitors (-): MCP30 (30 kDa protein isolated from bitter melon seeds, Momordica charantia, contains two highly related type I ribosome-inactivating proteins, alpha- and beta-momorcharin); trichostatin A
Source tissue: LNCaP cell; PC-3 cell; prostate cancer cell line; prostate gland intraepithelial neoplasia cell line
Temperature optimum: 37 °C (activity assay)
Application: medicine (type I ribosome-inactivating proteins derived from plants are HDAC inhibitors that can be utilized in the prevention and treatment of prostate cancer)
Names used: histone deacetylase-1

Montero, A.; Beierle, J.M.; Olsen, C.A.; Ghadiri, M.R. Design, synthesis, biological evaluation, and structural characterization of potent histone deacetylase inhibitors based on cyclic alpha/beta-tetrapeptide architectures (2009), J. Am. Chem. Soc., 131, 3033-3041.
Organisms: Homo sapiens
Natural substrates and products: HDACs catalyse the removal of acetyl groups from e-N-acetylated lysine residues of various protein substrates
Metals and ions: Zn2+
Inhibitors (-): (3S,6S,10S,14S)-3-(1H-indol-3-ylmethyl)-10-methyl-14-(2-methylpropyl)-6-(6-oxooctyl)-1,4,7,11-tetraazacyclotetradecane-2,5,8,12-tetrone; (3S,6S,9S,13S)-3-(1H-indol-3-ylmethyl)-9,10-dimethyl-13-(2-methylpropyl)-6-(6-oxooctyl)-1,4,7,10-tetraazacyclotridecane-2,5,8,11-tetrone; (3S,6S,9S,13S)-3-(1H-indol-3-ylmethyl)-9-methyl-13-(2-methylpropyl)-6-(6-oxooctyl)-1,4,7,10-tetraazacyclotridecane-2,5,8,11-tetrone; (3S,6S,9S,15aS)-6-(1H-indol-3-ylmethyl)-9-(2-methylpropyl)-3-(6-oxooctyl)decahydro-1H-pyrrolo[1,2-a][1,4,7,10]tetraazacyclotridecine-1,4,7,11(8H)-tetrone; 6-[(2S,5S,8S,11S)-8-(1H-indol-3-ylmethyl)-2-methyl-11-(2-methylpropyl)-3,6,9,13-tetraoxo-1,4,7,10-tetraazacyclotridecan-5-yl]hexanoic acid; apicidin; apicidin A; azumamide A; FR901375; largazole; N-hydroxy-6-[(2S,5S,8S,11S)-8-(1H-indol-3-ylmethyl)-2-methyl-11-(2-methylpropyl)-3,6,9,13-tetraoxo-1,4,7,10-tetraazacyclotridecan-5-yl]hexanamide; N-hydroxy-6-[(3S,6S,9S,15aS)-6-(1H-indol-3-ylmethyl)-9-(2-methylpropyl)-1,4,7,11-tetraoxotetradecahydro-1H-pyrrolo[1,2-a][1,4,7,10]tetraazacyclotridecin-3-yl]hexanamide; romidepsin (FK228); spiruchostatin; suberoylanilide hydroxamic acid (SAHA, vorinostat); trapoxin A; trapoxin B; trichostatin A (TSA)
IC50: 0.0000002 mM for N-hydroxy-6-[(2S,5S,8S,11S)-8-(1H-indol-3-ylmethyl)-2-methyl-11-(2-methylpropyl)-3,6,9,13-tetraoxo-1,4,7,10-tetraazacyclotridecan-5-yl]hexanamide (HDAC10); 0.0000006 mM for N-hydroxy-6-[(3S,6S,9S,15aS)-6-(1H-indol-3-ylmethyl)-9-(2-methylpropyl)-1,4,7,11-tetraoxotetradecahydro-1H-pyrrolo[1,2-a][1,4,7,10]tetraazacyclotridecin-3-yl]hexanamide (HDAC1); 0.0000006 mM for N-hydroxy-6-[(2S,5S,8S,11S)-8-(1H-indol-3-ylmethyl)-2-methyl-11-(2-methylpropyl)-3,6,9,13-tetraoxo-1,4,7,10-tetraazacyclotridecan-5-yl]hexanamide (HDAC9); 0.0000015 mM for N-hydroxy-6-[(2S,5S,8S,11S)-8-(1H-indol-3-ylmethyl)-2-methyl-11-(2-methylpropyl)-3,6,9,13-tetraoxo-1,4,7,10-tetraazacyclotridecan-5-yl]hexanamide (HDAC1); 0.0000025 mM for N-hydroxy-6-[(2S,5S,8S,11S)-8-(1H-indol-3-ylmethyl)-2-methyl-11-(2-methylpropyl)-3,6,9,13-tetraoxo-1,4,7,10-tetraazacyclotridecan-5-yl]hexanamide (HDAC5); 0.0000035 mM for N-hydroxy-6-[(3S,6S,9S,15aS)-6-(1H-indol-3-ylmethyl)-9-(2-methylpropyl)-1,4,7,11-tetraoxotetradecahydro-1H-pyrrolo[1,2-a][1,4,7,10]tetraazacyclotridecin-3-yl]hexanamide (HDAC2); 0.000005 mM for N-hydroxy-6-[(2S,5S,8S,11S)-8-(1H-indol-3-ylmethyl)-2-methyl-11-(2-methylpropyl)-3,6,9,13-tetraoxo-1,4,7,10-tetraazacyclotridecan-5-yl]hexanamide (HDAC2); 0.000012 mM for (3S,6S,9S,15aS)-6-(1H-indol-3-ylmethyl)-9-(2-methylpropyl)-3-(6-oxooctyl)decahydro-1H-pyrrolo[1,2-a][1,4,7,10]tetraazacyclotridecine-1,4,7,11(8H)-tetrone (HDAC1); 0.000015 mM for (3S,6S,9S,15aS)-6-(1H-indol-3-ylmethyl)-9-(2-methylpropyl)-3-(6-oxooctyl)decahydro-1H-pyrrolo[1,2-a][1,4,7,10]tetraazacyclotridecine-1,4,7,11(8H)-tetrone (HDAC10); 0.000015 mM for apicidin (HDAC9); 0.000018 mM for apicidin (HDAC1); 0.00002 mM for (3S,6S,9S,13S)-3-(1H-indol-3-ylmethyl)-9-methyl-13-(2-methylpropyl)-6-(6-oxooctyl)-1,4,7,10-tetraazacyclotridecane-2,5,8,11-tetrone (HDAC10); 0.000022 mM for (3S,6S,9S,15aS)-6-(1H-indol-3-ylmethyl)-9-(2-methylpropyl)-3-(6-oxooctyl)decahydro-1H-pyrrolo[1,2-a][1,4,7,10]tetraazacyclotridecine-1,4,7,11(8H)-tetrone (HDAC9); 0.000025 mM for N-hydroxy-6-[(2S,5S,8S,11S)-8-(1H-indol-3-ylmethyl)-2-methyl-11-(2-methylpropyl)-3,6,9,13-tetraoxo-1,4,7,10-tetraazacyclotridecan-5-yl]hexanamide (HDAC3); 0.000025 mM for (3S,6S,9S,13S)-3-(1H-indol-3-ylmethyl)-9,10-dimethyl-13-(2-methylpropyl)-6-(6-oxooctyl)-1,4,7,10-tetraazacyclotridecane-2,5,8,11-tetrone (HDAC9); 0.000028 mM for (3S,6S,9S,13S)-3-(1H-indol-3-ylmethyl)-9,10-dimethyl-13-(2-methylpropyl)-6-(6-oxooctyl)-1,4,7,10-tetraazacyclotridecane-2,5,8,11-tetrone (HDAC10); 0.00003 mM for apicidin (HDAC10); 0.00003 mM for (3S,6S,9S,13S)-3-(1H-indol-3-ylmethyl)-9-methyl-13-(2-methylpropyl)-6-(6-oxooctyl)-1,4,7,10-tetraazacyclotridecane-2,5,8,11-tetrone (HDAC2); 0.00003 mM for N-hydroxy-6-[(2S,5S,8S,11S)-8-(1H-indol-3-ylmethyl)-2-methyl-11-(2-methylpropyl)-3,6,9,13-tetraoxo-1,4,7,10-tetraazacyclotridecan-5-yl]hexanamide (HDAC6); 0.00003 mM for (3S,6S,9S,13S)-3-(1H-indol-3-ylmethyl)-9-methyl-13-(2-methylpropyl)-6-(6-oxooctyl)-1,4,7,10-tetraazacyclotridecane-2,5,8,11-tetrone (HDAC9); 0.000035 mM for (3S,6S,9S,13S)-3-(1H-indol-3-ylmethyl)-9-methyl-13-(2-methylpropyl)-6-(6-oxooctyl)-1,4,7,10-tetraazacyclotridecane-2,5,8,11-tetrone (HDAC1); 0.000035 mM for apicidin (HDAC2); 0.000035 mM for N-hydroxy-6-[(3S,6S,9S,15aS)-6-(1H-indol-3-ylmethyl)-9-(2-methylpropyl)-1,4,7,11-tetraoxotetradecahydro-1H-pyrrolo[1,2-a][1,4,7,10]tetraazacyclotridecin-3-yl]hexanamide (HDAC3); 0.000035 mM for N-hydroxy-6-[(3S,6S,9S,15aS)-6-(1H-indol-3-ylmethyl)-9-(2-methylpropyl)-1,4,7,11-tetraoxotetradecahydro-1H-pyrrolo[1,2-a][1,4,7,10]tetraazacyclotridecin-3-yl]hexanamide (HDAC6); 0.00004 mM for (3S,6S,9S,13S)-3-(1H-indol-3-ylmethyl)-9,10-dimethyl-13-(2-methylpropyl)-6-(6-oxooctyl)-1,4,7,10-tetraazacyclotridecane-2,5,8,11-tetrone (HDAC2); 0.00004 mM for (3S,6S,9S,15aS)-6-(1H-indol-3-ylmethyl)-9-(2-methylpropyl)-3-(6-oxooctyl)decahydro-1H-pyrrolo[1,2-a][1,4,7,10]tetraazacyclotridecine-1,4,7,11(8H)-tetrone (HDAC2); 0.00005 mM for (3S,6S,9S,13S)-3-(1H-indol-3-ylmethyl)-9,10-dimethyl-13-(2-methylpropyl)-6-(6-oxooctyl)-1,4,7,10-tetraazacyclotridecane-2,5,8,11-tetrone (HDAC1)
IC50: 0.00005 mM for (3S,6S,9S,15aS)-6-(1H-indol-3-ylmethyl)-9-(2-methylpropyl)-3-(6-oxooctyl)decahydro-1H-pyrrolo[1,2-a][1,4,7,10]tetraazacyclotridecine-1,4,7,11(8H)-tetrone (HDAC5); 0.00006 mM for (3S,6S,9S,13S)-3-(1H-indol-3-ylmethyl)-9,10-dimethyl-13-(2-methylpropyl)-6-(6-oxooctyl)-1,4,7,10-tetraazacyclotridecane-2,5,8,11-tetrone (HDAC5); 0.00007 mM for (3S,6S,9S,13S)-3-(1H-indol-3-ylmethyl)-9-methyl-13-(2-methylpropyl)-6-(6-oxooctyl)-1,4,7,10-tetraazacyclotridecane-2,5,8,11-tetrone (HDAC5); 0.00008 mM for apicidin (HDAC5); 0.0001 mM for 6-[(2S,5S,8S,11S)-8-(1H-indol-3-ylmethyl)-2-methyl-11-(2-methylpropyl)-3,6,9,13-tetraoxo-1,4,7,10-tetraazacyclotridecan-5-yl]hexanoic acid (HDAC1); 0.0001 mM for apicidin (HDAC3); 0.00012 mM for N-hydroxy-6-[(2S,5S,8S,11S)-8-(1H-indol-3-ylmethyl)-2-methyl-11-(2-methylpropyl)-3,6,9,13-tetraoxo-1,4,7,10-tetraazacyclotridecan-5-yl]hexanamide (HDAC8); 0.00015 mM for (3S,6S,9S,13S)-3-(1H-indol-3-ylmethyl)-9-methyl-13-(2-methylpropyl)-6-(6-oxooctyl)-1,4,7,10-tetraazacyclotridecane-2,5,8,11-tetrone (HDAC3); 0.00018 mM for N-hydroxy-6-[(3S,6S,9S,15aS)-6-(1H-indol-3-ylmethyl)-9-(2-methylpropyl)-1,4,7,11-tetraoxotetradecahydro-1H-pyrrolo[1,2-a][1,4,7,10]tetraazacyclotridecin-3-yl]hexanamide (HDAC8); 0.0002 mM for 6-[(2S,5S,8S,11S)-8-(1H-indol-3-ylmethyl)-2-methyl-11-(2-methylpropyl)-3,6,9,13-tetraoxo-1,4,7,10-tetraazacyclotridecan-5-yl]hexanoic acid (HDAC2); 0.00028 mM for 6-[(2S,5S,8S,11S)-8-(1H-indol-3-ylmethyl)-2-methyl-11-(2-methylpropyl)-3,6,9,13-tetraoxo-1,4,7,10-tetraazacyclotridecan-5-yl]hexanoic acid (HDAC10); 0.00028 mM for (3S,6S,9S,15aS)-6-(1H-indol-3-ylmethyl)-9-(2-methylpropyl)-3-(6-oxooctyl)decahydro-1H-pyrrolo[1,2-a][1,4,7,10]tetraazacyclotridecine-1,4,7,11(8H)-tetrone (HDAC3); 0.0003 mM for (3S,6S,10S,14S)-3-(1H-indol-3-ylmethyl)-10-methyl-14-(2-methylpropyl)-6-(6-oxooctyl)-1,4,7,11-tetraazacyclotetradecane-2,5,8,12-tetrone (HDAC1); 0.0004 mM for (3S,6S,10S,14S)-3-(1H-indol-3-ylmethyl)-10-methyl-14-(2-methylpropyl)-6-(6-oxooctyl)-1,4,7,11-tetraazacyclotetradecane-2,5,8,12-tetrone (HDAC10); 0.0004 mM for (3S,6S,10S,14S)-3-(1H-indol-3-ylmethyl)-10-methyl-14-(2-methylpropyl)-6-(6-oxooctyl)-1,4,7,11-tetraazacyclotetradecane-2,5,8,12-tetrone (HDAC2); 0.0004 mM for (3S,6S,10S,14S)-3-(1H-indol-3-ylmethyl)-10-methyl-14-(2-methylpropyl)-6-(6-oxooctyl)-1,4,7,11-tetraazacyclotetradecane-2,5,8,12-tetrone (HDAC9); 0.00055 mM for (3S,6S,9S,13S)-3-(1H-indol-3-ylmethyl)-9,10-dimethyl-13-(2-methylpropyl)-6-(6-oxooctyl)-1,4,7,10-tetraazacyclotridecane-2,5,8,11-tetrone (HDAC3); 0.00055 mM for 6-[(2S,5S,8S,11S)-8-(1H-indol-3-ylmethyl)-2-methyl-11-(2-methylpropyl)-3,6,9,13-tetraoxo-1,4,7,10-tetraazacyclotridecan-5-yl]hexanoic acid (HDAC9); 0.0006 mM for 6-[(2S,5S,8S,11S)-8-(1H-indol-3-ylmethyl)-2-methyl-11-(2-methylpropyl)-3,6,9,13-tetraoxo-1,4,7,10-tetraazacyclotridecan-5-yl]hexanoic acid (HDAC3); 0.0007 mM for 6-[(2S,5S,8S,11S)-8-(1H-indol-3-ylmethyl)-2-methyl-11-(2-methylpropyl)-3,6,9,13-tetraoxo-1,4,7,10-tetraazacyclotridecan-5-yl]hexanoic acid (HDAC5); 0.00075 mM for apicidin (HDAC8); 0.0015 mM for (3S,6S,10S,14S)-3-(1H-indol-3-ylmethyl)-10-methyl-14-(2-methylpropyl)-6-(6-oxooctyl)-1,4,7,11-tetraazacyclotetradecane-2,5,8,12-tetrone (HDAC3); 0.0015 mM for (3S,6S,9S,15aS)-6-(1H-indol-3-ylmethyl)-9-(2-methylpropyl)-3-(6-oxooctyl)decahydro-1H-pyrrolo[1,2-a][1,4,7,10]tetraazacyclotridecine-1,4,7,11(8H)-tetrone (HDAC8); 0.002 mM for (3S,6S,9S,13S)-3-(1H-indol-3-ylmethyl)-9,10-dimethyl-13-(2-methylpropyl)-6-(6-oxooctyl)-1,4,7,10-tetraazacyclotridecane-2,5,8,11-tetrone (HDAC8); 0.0022 mM for (3S,6S,9S,13S)-3-(1H-indol-3-ylmethyl)-9-methyl-13-(2-methylpropyl)-6-(6-oxooctyl)-1,4,7,10-tetraazacyclotridecane-2,5,8,11-tetrone (HDAC8); 0.0023 mM for 6-[(2S,5S,8S,11S)-8-(1H-indol-3-ylmethyl)-2-methyl-11-(2-methylpropyl)-3,6,9,13-tetraoxo-1,4,7,10-tetraazacyclotridecan-5-yl]hexanoic acid (HDAC6); 0.0023 mM for 6-[(2S,5S,8S,11S)-8-(1H-indol-3-ylmethyl)-2-methyl-11-(2-methylpropyl)-3,6,9,13-tetraoxo-1,4,7,10-tetraazacyclotridecan-5-yl]hexanoic acid (HDAC8)
IC50: 0.0028 mM for (3S,6S,10S,14S)-3-(1H-indol-3-ylmethyl)-10-methyl-14-(2-methylpropyl)-6-(6-oxooctyl)-1,4,7,11-tetraazacyclotetradecane-2,5,8,12-tetrone (HDAC5); 0.01 mM for apicidin (HDAC4, larger than 0.010); 0.01 mM for (3S,6S,10S,14S)-3-(1H-indol-3-ylmethyl)-10-methyl-14-(2-methylpropyl)-6-(6-oxooctyl)-1,4,7,11-tetraazacyclotetradecane-2,5,8,12-tetrone (HDAC4, larger than 0.010); 0.01 mM for (3S,6S,9S,13S)-3-(1H-indol-3-ylmethyl)-9,10-dimethyl-13-(2-methylpropyl)-6-(6-oxooctyl)-1,4,7,10-tetraazacyclotridecane-2,5,8,11-tetrone (HDAC4, larger than 0.010); 0.01 mM for (3S,6S,9S,13S)-3-(1H-indol-3-ylmethyl)-9-methyl-13-(2-methylpropyl)-6-(6-oxooctyl)-1,4,7,10-tetraazacyclotridecane-2,5,8,11-tetrone (HDAC4, larger than 0.010); 0.01 mM for (3S,6S,9S,15aS)-6-(1H-indol-3-ylmethyl)-9-(2-methylpropyl)-3-(6-oxooctyl)decahydro-1H-pyrrolo[1,2-a][1,4,7,10]tetraazacyclotridecine-1,4,7,11(8H)-tetrone (HDAC4, larger than 0.010); 0.01 mM for 6-[(2S,5S,8S,11S)-8-(1H-indol-3-ylmethyl)-2-methyl-11-(2-methylpropyl)-3,6,9,13-tetraoxo-1,4,7,10-tetraazacyclotridecan-5-yl]hexanoic acid (HDAC4, larger than 0.010); 0.01 mM for N-hydroxy-6-[(2S,5S,8S,11S)-8-(1H-indol-3-ylmethyl)-2-methyl-11-(2-methylpropyl)-3,6,9,13-tetraoxo-1,4,7,10-tetraazacyclotridecan-5-yl]hexanamide (HDAC4, larger than 0.010); 0.01 mM for N-hydroxy-6-[(3S,6S,9S,15aS)-6-(1H-indol-3-ylmethyl)-9-(2-methylpropyl)-1,4,7,11-tetraoxotetradecahydro-1H-pyrrolo[1,2-a][1,4,7,10]tetraazacyclotridecin-3-yl]hexanamide (HDAC4, larger than 0.010); 0.01 mM for apicidin (HDAC6, larger than 0.010); 0.01 mM for (3S,6S,10S,14S)-3-(1H-indol-3-ylmethyl)-10-methyl-14-(2-methylpropyl)-6-(6-oxooctyl)-1,4,7,11-tetraazacyclotetradecane-2,5,8,12-tetrone (HDAC6, larger than 0.010); 0.01 mM for (3S,6S,9S,13S)-3-(1H-indol-3-ylmethyl)-9,10-dimethyl-13-(2-methylpropyl)-6-(6-oxooctyl)-1,4,7,10-tetraazacyclotridecane-2,5,8,11-tetrone (HDAC6, larger than 0.010); 0.01 mM for (3S,6S,9S,13S)-3-(1H-indol-3-ylmethyl)-9-methyl-13-(2-methylpropyl)-6-(6-oxooctyl)-1,4,7,10-tetraazacyclotridecane-2,5,8,11-tetrone (HDAC6, larger than 0.010); 0.01 mM for (3S,6S,9S,15aS)-6-(1H-indol-3-ylmethyl)-9-(2-methylpropyl)-3-(6-oxooctyl)decahydro-1H-pyrrolo[1,2-a][1,4,7,10]tetraazacyclotridecine-1,4,7,11(8H)-tetrone (HDAC6, larger than 0.010); 0.01 mM for apicidin (HDAC7, larger than 0.010); 0.01 mM for (3S,6S,10S,14S)-3-(1H-indol-3-ylmethyl)-10-methyl-14-(2-methylpropyl)-6-(6-oxooctyl)-1,4,7,11-tetraazacyclotetradecane-2,5,8,12-tetrone (HDAC7, larger than 0.010); 0.01 mM for (3S,6S,9S,13S)-3-(1H-indol-3-ylmethyl)-9,10-dimethyl-13-(2-methylpropyl)-6-(6-oxooctyl)-1,4,7,10-tetraazacyclotridecane-2,5,8,11-tetrone (HDAC7, larger than 0.010); 0.01 mM for (3S,6S,9S,13S)-3-(1H-indol-3-ylmethyl)-9-methyl-13-(2-methylpropyl)-6-(6-oxooctyl)-1,4,7,10-tetraazacyclotridecane-2,5,8,11-tetrone (HDAC7, larger than 0.010); 0.01 mM for (3S,6S,9S,15aS)-6-(1H-indol-3-ylmethyl)-9-(2-methylpropyl)-3-(6-oxooctyl)decahydro-1H-pyrrolo[1,2-a][1,4,7,10]tetraazacyclotridecine-1,4,7,11(8H)-tetrone (HDAC7, larger than 0.010); 0.01 mM for 6-[(2S,5S,8S,11S)-8-(1H-indol-3-ylmethyl)-2-methyl-11-(2-methylpropyl)-3,6,9,13-tetraoxo-1,4,7,10-tetraazacyclotridecan-5-yl]hexanoic acid (HDAC7, larger than 0.010); 0.01 mM for N-hydroxy-6-[(2S,5S,8S,11S)-8-(1H-indol-3-ylmethyl)-2-methyl-11-(2-methylpropyl)-3,6,9,13-tetraoxo-1,4,7,10-tetraazacyclotridecan-5-yl]hexanamide (HDAC7, larger than 0.010); 0.01 mM for N-hydroxy-6-[(3S,6S,9S,15aS)-6-(1H-indol-3-ylmethyl)-9-(2-methylpropyl)-1,4,7,11-tetraoxotetradecahydro-1H-pyrrolo[1,2-a][1,4,7,10]tetraazacyclotridecin-3-yl]hexanamide (HDAC7, larger than 0.010); 0.01 mM for (3S,6S,10S,14S)-3-(1H-indol-3-ylmethyl)-10-methyl-14-(2-methylpropyl)-6-(6-oxooctyl)-1,4,7,11-tetraazacyclotetradecane-2,5,8,12-tetrone (HDAC8, larger than 0.010)
Source tissue: HeLa cell
Application: medicine (inhibition of HDAC activity has emerged as a promising approach for reversing the anomalous epigenetic states associated with cancer and other chronic diseases)
Names used: HDAC; histone deacetylase

Schuetz, A.; Min, J.; Allali-Hassani, A.; Schapira, M.; Shuen, M.; Loppnau, P.; Mazitschek, R.; Kwiatkowski, N.P.; Lewis, T.A.; Maglathin, R.L.; McLean, T.H.; Bochkarev, A.; Plotnikov, A.N.; Vedadi, M.; Arrowsmith, C.H. Human HDAC7 harbors a class IIa histone deacetylase-specific zinc binding motif and cryptic deacetylase activity (2008), J. Biol. Chem., 283, 11355-11363.
Organisms: Homo sapiens
Protein: HDAC7 (Q8WUI4)
Natural substrates and products: HDACs catalyze the deacetylation of lysine residues in the N-terminal tails of core histones, in addition non-histone proteins may also serve as substrates
Substrates and products: Fluor de Lys HDAC substrate + H2O -> ? (commercially available kit)
Metals and ions: Zn2+
Inhibitors (-): (2E)-N-hydroxy-3-[3-(phenylsulfamoyl)phenyl]prop-2-enamide; LAQ824; LBH589; oxamflatin; suberoylanilide hydroxamic acid (SAHA); trichostatin A (TSA); tubacin
IC50: 0.00002 mM for (2E)-N-hydroxy-3-[3-(phenylsulfamoyl)phenyl]prop-2-enamide (mutant H843Y); 0.00004 mM for trichostatin A (mutant H843Y); 0.00013 mM for LBH589 (mutant H843Y); 0.0003 mM for suberoylanilide hydroxamic acid (mutant H843Y); 0.0003 mM for trichostatin A (wild type); 0.0008 mM for tubacin (mutant H843Y); 0.0026 mM for oxamflatin (mutant H843Y); 0.0036 mM for LAQ824 (mutant H843Y); 0.0043 mM for (2E)-N-hydroxy-3-[3-(phenylsulfamoyl)phenyl]prop-2-enamide (wild type); 0.0154 mM for LBH589 (wild type); 0.098 mM for oxamflatin (wild type); 0.113 mM for suberoylanilide hydroxamic acid (wild type); 0.225 mM for tubacin (wild type); 0.553 mM for LAQ824 (wild type)
KM: 0.013 mM for Fluor de Lys HDAC substrate (mutant H843Y); 0.016 mM for Fluor de Lys HDAC substrate (mutant H843A); 0.016 mM for Fluor de Lys HDAC substrate (mutant H843F); 0.017 mM for Fluor de Lys HDAC substrate (wild type enzyme)
kcat: 0.0002 s-1 for Fluor de Lys HDAC substrate (wild type enzyme); 0.017 s-1 for Fluor de Lys HDAC substrate (mutant H843F); 0.018 s-1 for Fluor de Lys HDAC substrate (mutant H843A); 1.1 s-1 for Fluor de Lys HDAC substrate (mutant H843Y)
Variants: H843A (mutant, constructed to assess the role of the active site His-843); H843F (mutant, constructed to assess the role of the active site His-843); H843Y (mutant, constructed to assess the role of the active site His-843)
Crystal structure: the crystal structures of the catalytic domain of HDAC7 and its complexes with suberoylanilide hydroxamic acid and trichostatin A are solved
Cloning: residues 483 to 903 of isoform 1 of chHDAC7 are cloned into a modified pET28a vector for expression in Escherichia coli BL21DE3 Codon Plus RIL cells
Purification: by affinity chromatography on a 5-ml HiTrap Chelating column charged with Ni2+ and by anion exchange chromatography on a Source 30Q column
Names used: class IIa histone deacetylase; HDAC7; histone deacetylase 7

Tischler, J.L.; Abuaita, B.; Cuthpert, S.C.; Fage, C.; Murphy, K.; Saxe, A.; Furr, E.B.; Hedrick, J.; Meyers, J.; Snare, D.; Zand, A.R. Simple inhibitors of histone deacetylase activity that combine features of short-chain fatty acid and hydroxamic acid inhibitors (2008), J. Enzyme Inhib. Med. Chem., 23, 549-555.
Organisms: Rattus norvegicus
Substrates and products: AC-Arg-Gly-Lys(AC)-4-amino-7-methylcoumarin + H2O -> ? (substrate activity assay)
Metals and ions: Zn2+
Inhibitors (-): 3-benzoylbenzoic acid (and hydroxamate analogs); 3-benzoylpropanoic acid (and hydroxamate analogs); 4-benzoylbutyric acid (and hydroxamate analogs); 4-benzoylbutyric hydroxamic acid; 4-phenylbutyric acid (and hydroxamate analogs); 5-phenylvaleric acid (and hydroxamate analogs); 5-phenylvaleric hydroxamic acid; Butyric acid; sodium butyrate; suberoylanilide hydroxamic acid (SAHA); trichostatin A (TSA); Valproic acid
IC50: 0.005 mM for 5-phenylvaleric hydroxamic acid; 0.133 mM for 4-benzoylbutyric hydroxamic acid
Source tissue: liver
pH optimum: 8.1 (activity assay)
Temperature optimum: 30 °C (activity assay)
Application: medicine (application of HDAC inhibitors in cancer cell lines and mouse model systems leads to interruption of the cell cycle, differentiation and apoptosis, clinical studies have shown tumor repression and improvement of patient symptoms without significant side effects)
Names used: HDAC; histone deacetylase

Jones, P.; Altamura, S.; De Francesco, R.; Paz, O.G.; Kinzel, O.; Mesiti, G.; Monteagudo, E.; Pescatore, G.; Rowley, M.; Verdirame, M.; Steinkuehler, C. A novel series of potent and selective ketone histone deacetylase inhibitors with antitumor activity in vivo (2008), J. Med. Chem., 51, 2350-2353.
Organisms: Homo sapiens
Natural substrates and products: the acetylation status of lysine residues in nucleosomal proteins is tightly controlled by two counteracting enzyme families, the histone acetyl transferases and the histone deacetylases, HDACs
Metals and ions: Zn2+
Inhibitors (-): (2S)-8-oxo-2-[(3-piperidin-1-ylpropanoyl)amino]-N-quinolin-3-ylnonanamide; 1-methyl-N-[(1S)-7-oxo-1-[(4-phenyl-1,3-thiazol-2-yl)carbamoyl]octyl]piperidine-2-carboxamide; 2-(5-methoxy-2-methyl-1H-indol-3-yl)-N-[(1S)-7-oxo-1-(5-phenyl-1H-imidazol-2-yl)nonyl]acetamide; 2-(5-methoxy-2-methyl-1H-indol-3-yl)-N-[(1S)-7-oxo-1-(5-phenyl-1H-imidazol-2-yl)octyl]acetamide; apicidin; azumamide A; azumamide E; FK-228; FR235222; HC-toxin; LBH-589; MGCD-0103; MS-275; N-[(1S)-1-(6-chloro-1H-benzimidazol-2-yl)-7-oxooctyl]-2-(5-methoxy-2-methyl-1H-indol-3-yl)acetamide; PXD-101; vorinostat
IC50: 0.000026 mM for 2-(5-methoxy-2-methyl-1H-indol-3-yl)-N-[(1S)-7-oxo-1-(5-phenyl-1H-imidazol-2-yl)nonyl]acetamide (HDAC1); 0.00003 mM for vorinostat (HDAC1); 0.000043 mM for vorinostat (HDAC6); 0.000044 mM for apicidin (HDAC1); 0.000048 mM for 2-(5-methoxy-2-methyl-1H-indol-3-yl)-N-[(1S)-7-oxo-1-(5-phenyl-1H-imidazol-2-yl)nonyl]acetamide (HDAC3); 0.000055 mM for 1-methyl-N-[(1S)-7-oxo-1-[(4-phenyl-1,3-thiazol-2-yl)carbamoyl]octyl]piperidine-2-carboxamide (HDAC1); 0.000057 mM for vorinostat (HDAC3); 0.000059 mM for 2-(5-methoxy-2-methyl-1H-indol-3-yl)-N-[(1S)-7-oxo-1-(5-phenyl-1H-imidazol-2-yl)octyl]acetamide (HDAC1); 0.000059 mM for 2-(5-methoxy-2-methyl-1H-indol-3-yl)-N-[(1S)-7-oxo-1-(5-phenyl-1H-imidazol-2-yl)nonyl]acetamide (HDAC2); 0.000082 mM for vorinostat (HDAC2); 0.00011 mM for 2-(5-methoxy-2-methyl-1H-indol-3-yl)-N-[(1S)-7-oxo-1-(5-phenyl-1H-imidazol-2-yl)octyl]acetamide (HDAC2); 0.00012 mM for MS-275 (HDAC1); 0.00012 mM for 2-(5-methoxy-2-methyl-1H-indol-3-yl)-N-[(1S)-7-oxo-1-(5-phenyl-1H-imidazol-2-yl)octyl]acetamide (HDAC3); 0.00014 mM for (2S)-8-oxo-2-[(3-piperidin-1-ylpropanoyl)amino]-N-quinolin-3-ylnonanamide (HDAC1); 0.00025 mM for MS-275 (HDAC2); 0.00034 mM for 2-(5-methoxy-2-methyl-1H-indol-3-yl)-N-[(1S)-7-oxo-1-(5-phenyl-1H-imidazol-2-yl)octyl]acetamide (HDAC6); 0.0004 mM for MS-275 (HDAC3); 0.00067 mM for N-[(1S)-1-(6-chloro-1H-benzimidazol-2-yl)-7-oxooctyl]-2-(5-methoxy-2-methyl-1H-indol-3-yl)acetamide (HDAC1); 0.00088 mM for N-[(1S)-1-(6-chloro-1H-benzimidazol-2-yl)-7-oxooctyl]-2-(5-methoxy-2-methyl-1H-indol-3-yl)acetamide (HDAC2); 0.00097 mM for N-[(1S)-1-(6-chloro-1H-benzimidazol-2-yl)-7-oxooctyl]-2-(5-methoxy-2-methyl-1H-indol-3-yl)acetamide (HDAC6); 0.001 mM for N-[(1S)-1-(6-chloro-1H-benzimidazol-2-yl)-7-oxooctyl]-2-(5-methoxy-2-methyl-1H-indol-3-yl)acetamide (HDAC3); 0.0017 mM for vorinostat (HDAC8); 0.005 mM for 2-(5-methoxy-2-methyl-1H-indol-3-yl)-N-[(1S)-7-oxo-1-(5-phenyl-1H-imidazol-2-yl)octyl]acetamide (HDAC8, larger than 0.005); 0.01 mM for MS-275 (HDAC5, larger than 0.010); 0.01 mM for 2-(5-methoxy-2-methyl-1H-indol-3-yl)-N-[(1S)-7-oxo-1-(5-phenyl-1H-imidazol-2-yl)octyl]acetamide (HDAC5, larger than 0.010); 0.01 mM for N-[(1S)-1-(6-chloro-1H-benzimidazol-2-yl)-7-oxooctyl]-2-(5-methoxy-2-methyl-1H-indol-3-yl)acetamide (HDAC5, larger than 0.010); 0.01 mM for 2-(5-methoxy-2-methyl-1H-indol-3-yl)-N-[(1S)-7-oxo-1-(5-phenyl-1H-imidazol-2-yl)nonyl]acetamide (HDAC5, larger than 0.010); 0.01 mM for MS-275 (HDAC6, larger than 0.010); 0.01 mM for MS-275 (HDAC7, larger than 0.010); 0.01 mM for vorinostat (HDAC7, larger than 0.010); 0.01 mM for 2-(5-methoxy-2-methyl-1H-indol-3-yl)-N-[(1S)-7-oxo-1-(5-phenyl-1H-imidazol-2-yl)octyl]acetamide (HDAC7, larger than 0.010); 0.01 mM for N-[(1S)-1-(6-chloro-1H-benzimidazol-2-yl)-7-oxooctyl]-2-(5-methoxy-2-methyl-1H-indol-3-yl)acetamide (HDAC7, larger than 0.010); 0.01 mM for 2-(5-methoxy-2-methyl-1H-indol-3-yl)-N-[(1S)-7-oxo-1-(5-phenyl-1H-imidazol-2-yl)nonyl]acetamide (HDAC7, larger than 0.010); 0.01 mM for MS-275 (HDAC8, larger than 0.010); 0.01 mM for N-[(1S)-1-(6-chloro-1H-benzimidazol-2-yl)-7-oxooctyl]-2-(5-methoxy-2-methyl-1H-indol-3-yl)acetamide (HDAC8, larger than 0.010)
Source tissue: A-2780 cell; A-549 cell; G-401 cell; HCT-116 cell; HeLa cell; renal epithelium cell line
Application: medicine (HDAC inhibitors offer a promising strategy for cancer therapy)
Names used: HDAC; histone deacetylase